# N-Acetyl-beta-D-glucosaminylamine
KEGG compound C01239

Properties:
Formula: C8H16N2O5
Exact mass: 220.1059
Mol weight: 220.22

Reactions:
N4-(Acetyl-beta-D-glucosaminyl)asparagine + H2O <=> N-Acetyl-beta-D-glucosaminylamine + L-Aspartate (R03421, EC 3.5.1.26)
4-N-(N-Acetyl-D-glucosaminyl)-protein + H2O <=> N-Acetyl-beta-D-glucosaminylamine + Peptide L-aspartate (R08707, EC 3.5.1.52)

Cross-references:
PubChem: 4460
NIKKAJI: J1.311.394G
